Reaction: NADP+ + (S)-3-Hydroxybutanoyl-CoA <-> H+ + NADPH + Acetoacetyl-CoA (SABIO-RK)

Rattus norvegicus: 3-hydroxyacyl-CoA dehydrogenase (EC 1.1.1.35).
  NADP+ + (S)-3-Hydroxybutanoyl-CoA => H+ + NADPH + Acetoacetyl-CoA; rate law Michaelis-Menten; pH 10.2, 30 °C; Km(NADP+) 0.0111 M
  Acetoacetyl-CoA + NADPH + H+ => NADP+ + (S)-3-Hydroxybutanoyl-CoA; rate law Michaelis-Menten; pH 10.2, 30 °C; Km(NADPH) 0.000435 M, concentration(Acetoacetyl-CoA) 2.5e-05 M